Pathway figure: Gut-associated microbes of Drosophila melanogaster
Paper: Gut-associated microbes of Drosophila melanogaster. Nichole Broderick, et al. Gut Microbes. 2012 Jul 1;3(4):307-321. PMC3463489, F3
Candidate Drosophila melanogaster genes, from OCR of the figure and alias matching: PGRP-LB, Duox, PGRP-LC, imd, pirk, tor, mTor

Caption: Figure 3. The fly-substratum niche and the impacts of gut associated microbes on Drosophila. Drosophila larvae and adults are saprophytic, feeding on microbes growing on decaying fruit (A) These microbes, or others acquired from the environment soon after birth, can also persist in the gut and form stable associations along the life cycle. These microbes have important impacts on host physiology, such as increasing larval growth rate by optimizing host metabolism and inducing the basal epithelial immune response. (B) Yeasts are essential to Drosophila development and nutrition by providing sterols, B vitamins, and RNA. Gut-associated bacteria increase larval growth. In nutrient-limited conditions this has been shown to be due to their impact on TOR-insulin signaling, either by production of acetic acid (Acetobacter pomorum) or increased amino acid metabolism (Lactobacillus plantarum). (C) The Imd pathway is activated upon the recognition of DAP-type peptidoglycan by PGRP-LC. The downstream nuclear translocation of the NF-κB factor Relish activates the transcription of genes encoding antibacterial peptides and negative regulators of the pathway, such as amidase PGRPs and Pirk. Amidase PGPRs reduce the immune response to microbiota by degrading peptidoglycan, while Pirk acts at the level of Imd pathway signaling. The transcription factor Caudal reduces antimicrobial peptide expression in the posterior midgut. This permits persistence of a beneficial microbiota in this segment. Dietary microbes induce the production of ROS by the NAPDH-oxidase Duox, which controls their density in the gut.
